# Heme exporter protein B (ccmB, b2200, UniProt P0ABL8); also called Cytochrome c-type biogenesis protein CcmB

Organism: Escherichia coli K-12 MG1655
Location: Cell inner membrane; Multi-pass membrane protein
General function: Involved in heme transporter activity
Specific function: Required for the export of heme to the periplasm for the biogenesis of c-type cytochromes

## Metabolites
Adenosine triphosphate; ADP; Heme; Hydrogen ion; Phosphate; Water

## Gene Ontology
Component: cell part; membrane
Function: cofactor transporter activity; heme transporter activity; transporter activity
Process: cellular component assembly; cellular component organization; cellular component organization or biogenesis; cellular protein complex assembly; cofactor transport; cytochrome complex assembly; establishment of localization; heme transport; macromolecular complex assembly; protein complex assembly; transport

## References
PMID 9278503, PMID 15919996, PMID 16738553, PMID 7635817